WBSCR1 protein (gene WBSCR1, UniProt A7MBG9, BMDBP01691)

Organism: Bos taurus
Type: enzyme
General function: Involved in nucleic acid binding

Associated metabolites
trans-Aconitic acid